Meis2 (MGI:MGI:108564)
Organism: Mus musculus
Type: Gene Ontology causal activity model

Annotated activities:
- Meis2 has DNA binding [direct assay: PMID 15465489]
- Meis2 acts causally upstream of or within eye development [genetic interaction: PMID 12183364]
- Meis2 acts causally upstream of or within visual learning [mutant phenotype: PMID 25834037]
- Meis2 has sequence-specific DNA binding; input Pax6 [genetic interaction: PMID 17049510]
- Meis2 has sequence-specific DNA binding [sequence orthology: GO_REF:0000008]
Other statements:
- Meis2 (located in nucleus (part of CNS neuron (sensu Vertebrata); part of telencephalon)) [direct assay: PMID 11358480]
- Meis2 (located in nucleus (part of cervix uteri; part of mesenchymal stem cell)) [direct assay: PMID 15617687]
- Meis2 (located in nucleus (part of mesenchymal stem cell; part of pancreas primordium)) [direct assay: PMID 17049510]
- Meis2 (located in nucleus (part of mesenchymal stem cell; part of vagina)) [direct assay: PMID 15617687]
- Meis2 (located in nucleus (part of midbrain)) [direct assay: PMID 17178831]
- Meis2 (located in nucleus (part of telencephalon)) [direct assay: PMID 10842069]